# Methyldesorphine (INN)
KEGG drug D12691

Properties:
* Formula: C18H21NO2
* Exact mass: 283.1572
* Mol weight: 283.36

Efficacy:
* Analgesic (narcotic), Opioid receptor agonist

Targets:
* OPRM1

Pathways of the targets:
* Neuroactive ligand-receptor interaction (hsa04080)

Class:
* Neuropsychiatric agent
* DG01564  Opioid receptor agonist
* DG01563  mu-Opioid receptor agonist
* Analgesic
* DG01984  Opioid analgesics

Classification:
* Drug groups > Neuropsychiatric agent > DG01564  Opioid receptor agonist > DG01563  mu-Opioid receptor agonist
* Drug groups > Analgesic > DG01984  Opioid analgesics
* Target-based classification of drugs > G Protein-coupled receptors > Rhodopsin family > Opioid > OPRM1
* Narcotics and psychotropics in Japan [br08308.html] > Narcotics by Control Act Article 2 Table 1 (76 substances)

Cross-references:
* CAS: 16008-36-9
* PubChem: 497621104
